Reaction: S-Adenosyl-L-methionine + Serotonin <-> S-Adenosyl-L-homocysteine + N-Methylserotonin (SABIO-RK)

Oryctolagus cuniculus: amine N-methyltransferase (EC 2.1.1.49), INMT (O97972). Source: Rabbit lung indolethylamine N-methyltransferase. cDNA and gene cloning and characterization (PMID 9852119).
  - S-Adenosyl-L-methionine + Serotonin => S-Adenosyl-L-homocysteine + N-Methylserotonin; tissue lung; recombinant; pH 8.5, 37 °C; Km(Serotonin) 0.00138 ± 0.0002 M